Gbp5 (MGI:MGI:2429943)
GO-CAM causal activity model. Organism: Mus musculus.

Annotated activities:
- Gbp5 acts causally upstream of or within cellular response to type II interferon [PMID 18025219]
- Gbp5 acts causally upstream of or within response to bacterium [PMID 23012479]
Other statements:
- Gbp5 (located in cytoplasmic vesicle) [PMID 18025219]